GMP biosynthesis in Xanthomonas euvesicatoria pv. vesicatoria (strain 85-10) (Xanthomonas campestris pv. vesicatoria)

Class: Purine metabolism

Sub-pathway: GMP from XMP (L-Gln route)
Step 1 of 1: GMP synthase [glutamine-hydrolyzing], gene guaA (XCV2485), UniProt Q3BSP7, EC 6.3.5.2
  XMP + L-glutamine + ATP + H2O = GMP + L-glutamate + AMP + diphosphate + 2 H(+) [RHEA:11680]
  Function: Catalyzes the synthesis of GMP from XMP.
  Evidence for the pathway: by sequence model
